leucinostatin A
Canis lupus familiaris, Comparative Toxicogenomics Database, MeSH C008268

Interactions in context:
- leucinostatin A promotes the reaction [sodium arsenite results in increased expression of HSP70 protein] (PMID 31940135)
